Organism: Homo sapiens
Source: DisGeNet, disease

Members (4):
1. ABCB4, MAOA, NOS1, TSPO

Category: End Stage Liver Disease